MNXR195050: picornain 3C

Reaction: SKVRRFE-Edans + Dabcyl-ASFMNQ = Dabcyl-ASFMNQSKVRRFE-Edans + H2O
Not balanced or not checked.
Compounds:
- SKVRRFE-Edans (MNXM1137365; sabiorkM:31797)
- Dabcyl-ASFMNQ (MNXM1137366; sabiorkM:31798)
- Dabcyl-ASFMNQSKVRRFE-Edans (MNXM1137367; sabiorkM:31799)
- H2O (WATER; mnx:WATER), H2O, charge 0, SMILES [H]O[H]
EC numbers: 3.4.22.28 (picornain 3C)

The same reaction in each source database:
- SABIO-RK 15644: H2O + Dabcyl-ASFMNQSKVRRFE-Edans = SKVRRFE-Edans + Dabcyl-ASFMNQ
